Trade-off switch of two immunological memories in Caenorhabditis elegans reinfected by bacterial pathogens
A trade-off switch of two immunological memories in Caenorhabditis elegans reinfected by bacterial pathogens. Jinyuan Yan, et al. J Biol Chem. 2020 Dec 11;295(50):17323-17336. PMC7863904, F8

A proposed model for the trade-off switch of two immunological memories with enhanced avoidance and reduced innate immunity in C. elegans upon reinfection by bacterial pathogens. In naïve worms without prior exposure to pathogens, the avoidance behavior is stimulated by chemosensory neurons, and the immune response is regulated by insulin-like signaling, p38 MAPK, or the noncanonical UPR pathways (, , , ). After reinfection of bacterial pathogens, a trade-off switch of two immunological memories with enhanced avoidance and reduced innate immunity takes place that is mediated by the chemosensory neurons AWB and ADF, involving the coordination of serotonin and dopamine, and the downstream DAF-2/DAF16 signaling pathway.

Candidate Homo sapiens genes, from OCR of the figure and alias matching: MAPK1, MAPK3, MAPK11, MAPK12, MAPK13, MAPK14, MAPK8, MAPK9, MAPK10, CRK, AIMP2, GRAP2, AHSA1, POLDIP2, GSN, DSTN
